Organism: Lachnoclostridium phytofermentans (strain ATCC 700394 / DSM 18823 / ISDg) (Clostridium phytofermentans)

Sub-pathway: L-valine from pyruvate
Step 2 of 4: Ketol-acid reductoisomerase (NADP(+)), gene ilvC (Cphy_3020), UniProt A9KQ65, EC 1.1.1.86
  (2R)-2,3-dihydroxy-3-methylbutanoate + NADP(+) = (2S)-2-acetolactate + NADPH + H(+) [RHEA:22068]
  (2R,3R)-2,3-dihydroxy-3-methylpentanoate + NADP(+) = (S)-2-ethyl-2-hydroxy-3-oxobutanoate + NADPH + H(+) [RHEA:13493]
  Cofactors: Mg(2+)
  Function: Involved in the biosynthesis of branched-chain amino acids (BCAA). Catalyzes an alkyl-migration followed by a ketol-acid reduction of (S)-2-acetolactate (S2AL) to yield (R)-2,3-dihydroxy-isovalerate. In the isomerase reaction, S2AL is rearranged via a Mg-dependent methyl migration to produce 3-hydroxy-3-methyl-2-ketobutyrate (HMKB). In the reductase reaction, this 2-ketoacid undergoes a metal-dependent reduction by NADPH to yield (R)-2,3-dihydroxy-isovalerate.
  Evidence for the pathway: by sequence model
Step 3 of 4: Dihydroxy-acid dehydratase, gene ilvD (Cphy_3348), UniProt A9KT71, EC 4.2.1.9
  (2R)-2,3-dihydroxy-3-methylbutanoate => 3-methyl-2-oxobutanoate + H2O [RHEA:24809]
  (2R,3R)-2,3-dihydroxy-3-methylpentanoate => (S)-3-methyl-2-oxopentanoate + H2O [RHEA:27694]
  Cofactors: [2Fe-2S] cluster, Mg(2+)
  Evidence for the pathway: by sequence model

Pathway: L-valine biosynthesis (amino-acid biosynthesis) in Lachnoclostridium phytofermentans (strain ATCC 700394 / DSM 18823 / ISDg) (Clostridium phytofermentans).
